Lipoprotein biosynthesis (diacylglyceryl transfer) in Streptococcus pyogenes serotype M49 (strain NZ131)

Class: Protein modification

Member: Phosphatidylglycerol--prolipoprotein diacylglyceryl transferase, gene lgt (Spy49_0495), UniProt B5XKG1, EC 2.5.1.145
  L-cysteinyl-[prolipoprotein] + a 1,2-diacyl-sn-glycero-3-phospho-(1'-sn-glycerol) = an S-1,2-diacyl-sn-glyceryl-L-cysteinyl-[prolipoprotein] + sn-glycerol 1-phosphate + H(+) [RHEA:56712]
  Location: Cell membrane; Multi-pass membrane protein
  Function: Catalyzes the transfer of the diacylglyceryl group from phosphatidylglycerol to the sulfhydryl group of the N-terminal cysteine of a prolipoprotein, the first step in the formation of mature lipoproteins.
  Evidence for the pathway: by sequence model
